# (R)-3-hydroxydodecanoyl-[acp]  (Acyl carrier protein, acpP, UniProt P0A6A8)

Organism: Escherichia coli K-12

## Function
Carrier of the growing fatty acid chain in fatty acid biosynthesis.